Pathway figure: TLR4 Activation is increased in dry eye disease (DED) conditions leading to increased antimicrobial peptides (AMP) and cytokine production in response to bacterial challenge
Paper: The Role of Endogenous Antimicrobial Peptides in Modulating Innate Immunity of the Ocular Surface in Dry Eye Diseases. Youssof Eshac, et al. Int J Mol Sci. 2021 Jan;22(2):721. PMC7828360, F1
Text mining of the figure suggests these Homo sapiens genes: IRF6, TLR4, MYD88, NFKB1, NFKB2, REL, RELA, RELB

Caption: TLR4 Activation is increased in dry eye disease (DED) conditions leading to increased antimicrobial peptides (AMP) and cytokine production in response to bacterial challenge. Disruption of the corneal epithelial barrier in DED leads to the exposure of more TLR4 to the surface leading to greater activation by LPS which leads to an increased production of inflammatory cytokines and AMPs. TLR recognizes PAMPs and induces the production of AMPs (hBD-2 and LL-37) through the MAPK and NF-KB pathways. LPS (red) from bacteria (brown) is recognized by LPS-binding protein which in turn presents it to CD14 (yellow) attached to the phospholipid bilayer. CD14 transfers the LPS to the MD2/TLR4 complex. TLR4 activation is followed by the activation of the NF-KB and MAPK pathway to produce transcription factors that relocate inside the nucleus to induce the transcription of hBD-2 and LL-37.
